# Familial persistent stuttering
KEGG disease H02897
Category: Mental and behavioural disorder

Stuttering (STUTS) is a common neurodevelopmental speech disorder characterized by repetitions, prolongations, and interruptions in the flow of speech. Stuttering has been shown to be highly heritable. Mutations in AP4E1 have been reported in individuals with persistent stuttering. AP4E1 encodes a subunit of the AP-4 complex, involved in protein sorting at the trans-Golgi network.

[Genes]
* AP4E1 (adaptor related protein complex 4 subunit epsilon 1)

[Classification]
* Human diseases in ICD-11 classification > 06 Mental, behavioural or neurodevelopmental disorders > Neurodevelopmental disorders > 6A01  Developmental speech or language disorders

[Cross-references]
* ICD-11: 6A01.1
* MeSH: D013342
* OMIM: 184450

[References]
* Raza MH et al. Association between Rare Variants in AP4E1, a Component of Intracellular Trafficking, and Persistent Stuttering. Am J Hum Genet 97:715-25 (2015) doi:10.1016/j.ajhg.2015.10.007
* Fedyna A et al. Characterization of a mutation commonly associated with persistent stuttering: evidence for a founder mutation. J Hum Genet 56:80-2 (2011) doi:10.1038/jhg.2010.125
